Carvedilol
Danio rerio, Comparative Toxicogenomics Database, MeSH D000077261

Effects on cell and tissue processes:
- Carvedilol affects regulation of heart rate, in Embryo, Nonmammalian (PMID 34838787)
